Organism: Geobacter sp. (strain M21)

Member: 2-dehydro-3-deoxyphosphooctonate aldolase, gene kdsA (GM21_2612), UniProt C6E0M6, EC 2.5.1.55
  D-arabinose 5-phosphate + phosphoenolpyruvate + H2O = 3-deoxy-alpha-D-manno-2-octulosonate-8-phosphate + phosphate [RHEA:14053]
  Location: Cytoplasm
  Evidence for the pathway: by sequence model
Member: 3-deoxy-manno-octulosonate cytidylyltransferase, gene kdsB (GM21_2614), UniProt C6E0M8, EC 2.7.7.38
  3-deoxy-alpha-D-manno-oct-2-ulosonate + CTP = CMP-3-deoxy-beta-D-manno-octulosonate + diphosphate [RHEA:23448]
  Location: Cytoplasm
  Evidence for the pathway: by sequence model

Pathway: lipopolysaccharide biosynthesis (bacterial outer membrane biogenesis) in Geobacter sp. (strain M21).
